# general transcription factor 3C polypeptide 4
KEGG ortholog K11310
Symbol: GTF3C4, KAT12
EC: 2.3.1.48

## Functional classification
- KEGG Orthology (KO) > Brite Hierarchies > Protein families: genetic information processing > Transcription machinery
- KEGG Orthology (KO) > Brite Hierarchies > Protein families: genetic information processing > Chromosome and associated proteins
- Enzymes > 2. Transferases > 2.3  Acyltransferases > 2.3.1  Transferring groups other than aminoacyl groups > 2.3.1.48  histone acetyltransferase
- Transcription machinery > Eukaryotic type > RNA polymerase III system > Basal transcription factors > TFIIIC
- Chromosome and associated proteins > Eukaryotic type > Histone modification proteins > HATs (histone acetyltransferases)

## Genes in model organisms
- Homo sapiens (human): GTF3C4
- Mus musculus (house mouse): Gtf3c4
- Drosophila melanogaster (fruit fly): CG12182
- Rattus norvegicus (rat): Gtf3c4
- Danio rerio (zebrafish): gtf3c4

## Cross-references
- GO: 0004402

## References
- Dumay-Odelot H et al. Identification, molecular cloning, and characterization of the sixth subunit of human transcription factor TFIIIC. J Biol Chem 282:17179-89 (2007) PMID:17409385
